Organism: Hyphomonas neptunium (strain ATCC 15444)

Sub-pathway: L-valine from pyruvate
Step 2 of 4: Ketol-acid reductoisomerase (NADP(+)), gene ilvC (HNE_0447), UniProt Q0C516, EC 1.1.1.86
  (2R)-2,3-dihydroxy-3-methylbutanoate + NADP(+) = (2S)-2-acetolactate + NADPH + H(+) [RHEA:22068]
  (2R,3R)-2,3-dihydroxy-3-methylpentanoate + NADP(+) = (S)-2-ethyl-2-hydroxy-3-oxobutanoate + NADPH + H(+) [RHEA:13493]
  Cofactors: Mg(2+)
  Function: Involved in the biosynthesis of branched-chain amino acids (BCAA). Catalyzes an alkyl-migration followed by a ketol-acid reduction of (S)-2-acetolactate (S2AL) to yield (R)-2,3-dihydroxy-isovalerate. In the isomerase reaction, S2AL is rearranged via a Mg-dependent methyl migration to produce 3-hydroxy-3-methyl-2-ketobutyrate (HMKB). In the reductase reaction, this 2-ketoacid undergoes a metal-dependent reduction by NADPH to yield (R)-2,3-dihydroxy-isovalerate.
  Evidence for the pathway: by sequence model
Step 3 of 4: Dihydroxy-acid dehydratase, gene ilvD (HNE_1411), UniProt Q0C2B5, EC 4.2.1.9
  (2R)-2,3-dihydroxy-3-methylbutanoate => 3-methyl-2-oxobutanoate + H2O [RHEA:24809]
  (2R,3R)-2,3-dihydroxy-3-methylpentanoate => (S)-3-methyl-2-oxopentanoate + H2O [RHEA:27694]
  Cofactors: [2Fe-2S] cluster, Mg(2+)
  Function: Functions in the biosynthesis of branched-chain amino acids. Catalyzes the dehydration of (2R,3R)-2,3-dihydroxy-3-methylpentanoate (2,3-dihydroxy-3-methylvalerate) into 2-oxo-3-methylpentanoate (2-oxo-3-methylvalerate) and of (2R)-2,3-dihydroxy-3-methylbutanoate (2,3-dihydroxyisovalerate) into 2-oxo-3-methylbutanoate (2-oxoisovalerate), the penultimate precursor to L-isoleucine and L-valine, respectively.
  Evidence for the pathway: by sequence model

Pathway: L-valine biosynthesis (amino-acid biosynthesis) in Hyphomonas neptunium (strain ATCC 15444).
